Pathway: CMP-3-deoxy-D-manno-octulosonate biosynthesis
Organism: Polaromonas naphthalenivorans (strain CJ2)

Class: Nucleotide-sugar biosynthesis

Sub-pathway: CMP-3-deoxy-D-manno-octulosonate from 3-deoxy-D-manno-octulosonate and CTP
Step 1 of 1: 3-deoxy-manno-octulosonate cytidylyltransferase, gene kdsB (Pnap_1921), UniProt A1VNK3, EC 2.7.7.38
  3-deoxy-alpha-D-manno-oct-2-ulosonate + CTP = CMP-3-deoxy-beta-D-manno-octulosonate + diphosphate [RHEA:23448]
  Location: Cytoplasm
  Function: Activates KDO (a required 8-carbon sugar) for incorporation into bacterial lipopolysaccharide in Gram-negative bacteria.
  Evidence for the pathway: by sequence model
